Organism: Homo sapiens
Source: KEGG-PC, pathway

Members (34):
- ALG1, ALG10, ALG11, ALG12, ALG13, ALG14, ALG2, ALG3, ALG5, ALG6, ALG8, ALG9, B4GALT3, DAD1, DOLK, DOLPP1, DPAGT1, DPM1, DPM2, DPM3, FUT8, GANAB, MAN1B1, MAN2A2, MGAT1, MGAT2, MGAT3, MGAT4B, MGAT4C, MGAT5, MOGS, Q5QPK2, ST6GAL1, STT3B

Category: N-Glycan biosynthesis